Organism: Mammalia
Source: CORUM 5.0

Subunits:
1. Ehd1
2. PACSIN2

Complex: Ehd1-PACSIN2 complex